Pathway figure: Diagram of PI3K/Akt and Ras/Raf pathway (see text for details)
Paper: The Potential Role of Nanotechnology in Therapeutic Approaches for Triple Negative Breast Cancer. Rebecca Johnson, et al. Pharmaceutics. 2013 Jun;5(2):353-370. PMC3826456, F2
Automatic matches of the figure's words to Homo sapiens gene names (unchecked): RHEB, IRS1, EGFR, TSC2, TSC1
